Genome-Scale Transcriptome Analysis of the Alpine “Glasshouse” Plant Rheum nobile (Polygonaceae) with Special Translucent Bracts
Genome-Scale Transcriptome Analysis of the Alpine “Glasshouse” Plant Rheum nobile (Polygonaceae) with Special Translucent Bracts. Lizhong Wang, et al. PLoS One. 2014;9(10):e110712. PMC4208811, Figure 5

ANR, anthocyanidin reductase; ANS, anthocyanidin synthase; CHR, chalcone reductase; CHS, chalcone synthase; CHI, chalcone isomerase; DFR, dihydroflavonol 4-reductase; DMID, 7, 2′-dihydroxy, 4′-methoxyisoflavanol dehydratase; FLS, flavonol synthase; F3H, flavanone 3-hydroxylase; F3′H, flavonoid 3′ hydroxylase; F3′5′H, flavonoid 3′5′ hydroxylase; FS1/FS2, flavone synthase; I2′H, isoflavone 2′-hydroxylase; IFR, isoflavone reductase; IFS, isoflavone synthase; IOMT, isoflavone O-methyltransferase; LAR, leucoanthocyanidin reductase; LDOX, leucoanthocyanidin dioxygenase; OMT, O-methyltransferase; RT, rhamnosyl transferase; UFGT, UDPG flavonoid glucosyl transferase; VR, vestitone reductase. The names of the major classes of flavonoid endproducts are boxed. Some of the known functions of the compounds in each class are indicated in italics. Genes annotated in significantly enriched KEGG pathway in differentially expressed genes are highlighted in blue. Individual T0 (left) and T1 (right) are indicated in 2-box strings. Heat maps were drawn using ratio of RPKM (upper bract/lower leaf) values. Red indicates high RPKM value, green indicates low RPKM value. Adapted from .
